MNXR179910: R_Glyceroltristearate_synthesis_c

Reaction: octadecanoate (MNXM236) + glycerol (MNXM89612) = Glyceroltristearate (MNXM525998) + 3 H2O (WATER)
Not balanced or not checked.

The same reaction in each source database:
- ModelSEED rxn31593 (R_Glyceroltristearate_synthesis_c): Glycerol + ocdca = 3 H2O + Glyceroltristearate
